MNXR204805: reaction in the MetaNetX namespace

Reaction: D-Fructose 1-phosphate (MNXM1560609) = D-glyceraldehyde (MNXM435) + dihydroxyacetone phosphate (MNXM77)
Mass and charge balanced.
Compounds:
- D-Fructose 1-phosphate (MNXM1560609; vmhM:f1p), C6H11O9P, charge -2, SMILES O=P([O-])([O-])OCC1(O)O[C@@H](CO)[C@H](O)[C@H]1O
- D-glyceraldehyde (MNXM435; chebi:17378), C3H6O3, charge 0, SMILES O=C[C@H](O)CO
- dihydroxyacetone phosphate (MNXM77; chebi:57642), C3H5O6P, charge -2, SMILES O=C(CO)COP(=O)([O-])[O-]

The same reaction in each source database:
- VMH FBA2: D-Fructose 1-phosphate => Dihydroxyacetone phosphate + D-Glyceraldehyde
